2,2-Dialkylglycine
KEGG compound C02623

[Properties]
- Formula: C2H3NO2R2

[Reactions]
- 2,2-Dialkylglycine + Pyruvate <=> Dialkyl ketone + CO2 + L-Alanine (R03854, EC 4.1.1.64)

[Comment]
- Generic compound in reaction hierarchy

[Cross-references]
- PubChem: 5605
